Il21: innate immunity interactions
Curated in InnateDB. Organism: Mus musculus.

Ahr interacts with Il21 (physical association; Il21 dna). chromatin immunoprecipitation assay, regulatory T cell, PMID 20676095
Il21 interacts with Batf (physical association; Il21 dna). chromatin immunoprecipitation array, T cell, spleen, PMID 22983707
Il21 interacts with Irf4 (physical association; Il21 dna). chromatin immunoprecipitation array, T cell, spleen, PMID 22983707
Il21 interacts with Irf4 (transcriptional regulation; Il21 dna). chromatin immunoprecipitation assays, T-helper cell, PMID 19062315; affinity chromatography technology, T-helper cell, PMID 19062315
Il21 interacts with Maf (physical association; Il21 dna). chromatin immunoprecipitation assay, regulatory T cell, PMID 20676095
Il21 interacts with Nfatc2 (physical association; Il21 dna). chromatin immunoprecipitation assay, helper T cell, PMID 15684054
Stat4 interacts with Il21 (transcriptional regulation; Il21 dna). chromatin immunoprecipitation array, CD4-positive helper T cell, PMID 19710469